Organism: Escherichia coli (strain ATCC 8739 / DSM 1576 / NBRC 3972 / NCIMB 8545 / WDCM 00012 / Crooks)

Member: Undecaprenyl phosphate-alpha-4-amino-4-deoxy-L-arabinose arabinosyl transferase, gene arnT (EcolC_1392), UniProt B1IXT0, EC 2.4.2.43
  4-amino-4-deoxy-alpha-L-arabinopyranosyl di-trans,octa-cis-undecaprenyl phosphate + lipid IVA = lipid IIA + di-trans,octa-cis-undecaprenyl phosphate.
  Location: Cell inner membrane; Multi-pass membrane protein
  Evidence for the pathway: by sequence model

Pathway: 4-amino-4-deoxy-beta-L-arabinose-lipid A biosynthesis (lipopolysaccharide metabolism) in Escherichia coli (strain ATCC 8739 / DSM 1576 / NBRC 3972 / NCIMB 8545 / WDCM 00012 / Crooks).
